MNXR159762: reaction in the MetaNetX namespace

Reaction: H(+) (MNXM1) [side 1] + Na(+) (MNXM27) [side 1] + ADP (MNXM40333) [side 1] + phosphate (MNXM9) [side 1] = Na(+) (MNXM27) [side 2] + ATP (MNXM3) [side 1] + H2O (WATER) [side 1]
Mass and charge balanced. Transport between compartments.
Compounds:
- H(+) (MNXM1; mnx:PROTON), H, charge 1, SMILES [H+]
- Na(+) (MNXM27; chebi:29101), Na, charge 1, SMILES [Na+]
- ADP (MNXM40333; chebi:456216), C10H12N5O10P2, charge -3, SMILES NC1=NC=NC2=C1N=CN2[C@@H]1O[C@H](COP(=O)([O-])OP(=O)([O-])[O-])[C@@H](O)[C@H]1O
- phosphate (MNXM9; chebi:43474), HO4P, charge -2, SMILES [H]OP(=O)([O-])[O-]
- ATP (MNXM3; chebi:30616), C10H12N5O13P3, charge -4, SMILES NC1=NC=NC2=C1N=CN2[C@@H]1O[C@H](COP(=O)([O-])OP(=O)([O-])OP(=O)([O-])[O-])[C@@H](O)[C@H]1O
- H2O (WATER; mnx:WATER), H2O, charge 0, SMILES [H]O[H]

The same reaction in each source database:
- BiGG NAabc: ADP C10H12N5O10P2 [cytosol] + H+ [cytosol] + Sodium [cytosol] + Phosphate [cytosol] = ATP C10H12N5O13P3 [cytosol] + H2O H2O [cytosol] + Sodium [extracellular]
